C01B10.9, Protein C01B10.9 (Caenorhabditis elegans)

Lipid-related gene in the LIPID MAPS Proteome Database (LMP007984). Gene ID 177430. UniProt Q17540.

Synonyms: CELE_C01B10.9
GO function: catalytic activity (IEA)
Domains: Alkaline phosphatase-like, alpha/beta/alpha; Alkaline-phosphatase-like, core domain; Ectonucleotide pyrophosphatase/phosphodiesterase family; Type I phosphodiesterase/nucleotide pyrophosphatase/phosphate transferase